MNXR176597: 1,8-cineole 2-exo-monooxygenase

Reaction: 2-exo-hydroxy-1,8-cineole (MNXM1108171) + NADP(+) (MNXM5) + H2O (WATER) = H(+) (MNXM1) + 1,8-cineole (MNXM734504) + O2 (MNXM735438) + NADPH (MNXM738702)
Mass and charge balanced.
Compounds:
- 2-exo-hydroxy-1,8-cineole (MNXM1108171; chebi:16271), C10H18O2, charge 0, SMILES CC1(C)O[C@]2(C)CC[C@H]1C[C@@H]2O
- NADP(+) (MNXM5; chebi:58349), C21H25N7O17P3, charge -3, SMILES NC(=O)C1=CC=C[N+]([C@@H]2O[C@H](COP(=O)([O-])OP(=O)([O-])OC[C@H]3O[C@@H](N4C=NC5=C4N=CN=C5N)[C@H](OP(=O)([O-])[O-])[C@@H]3O)[C@@H](O)[C@H]2O)=C1
- H2O (WATER; mnx:WATER), H2O, charge 0, SMILES [H]O[H]
- H(+) (MNXM1; mnx:PROTON), H, charge 1, SMILES [H+]
- 1,8-cineole (MNXM734504; chebi:27961), C10H18O, charge 0, SMILES CC1(C)O[C@]2(C)CC[C@H]1CC2
- O2 (MNXM735438; chebi:15379), O2, charge 0, SMILES O=O
- NADPH (MNXM738702; chebi:57783), C21H26N7O17P3, charge -4, SMILES NC(=O)C1=CN([C@@H]2O[C@H](COP(=O)([O-])OP(=O)([O-])OC[C@H]3O[C@@H](N4C=NC5=C4N=CN=C5N)[C@H](OP(=O)([O-])[O-])[C@@H]3O)[C@@H](O)[C@H]2O)C=CC1
EC numbers: 1.14.13.-; 1.14.13.157 (Transferred entry: 1.14.14.56)

The same reaction in each source database:
- ModelSEED rxn23407 (1,8-cineole 2-exo-monooxygenase; RXN-13133.c): NADPH + O2 + H+ + 1,8-Cineol = H2O + NADP + 2-exo-hydroxy-1,8-cineole
- ModelSEED rxn23410 (1,8-cineole 2-endo-monooxygenase; RXN-13136.c): NADPH + O2 + H+ + 1,8-Cineol = H2O + NADP + 2-endo-hydroxy-1,8-cineole
- ModelSEED rxn39991 (1,8-cineole,NADPH:oxygen oxidoreductase (2-exo-hydroxylating)): NADPH + O2 + H+ + 1,8-Cineol = H2O + NADP + 2-exo-Hydroxy-1,8-cineole
